# L10_leader regulon

Organism: Oenococcus oeni PSU-1
Source: RegPrecise 3
Regulator type: RNA regulatory element
Size: 2 genes in 1 operons
Method: comparative genomics reconstruction; positions are relative to the first gene's start codon

Regulated operons:
- rplJ-rplL. Element: AAAGTAAATATCGTT... at -136 (score 38.3). Genes: rplJ (OEOE_1417): 50S ribosomal protein L10; rplL (OEOE_1416): LSU ribosomal protein L7/L12 (P1/P2).

Biological process: Ribosome biogenesis
Regulator family: RF00557
Regulog: L10_leader - Lactobacillaceae
